Class: transporter

Ligands:
1. DL-TBOA (inhibitor, inhibition, non-selective; pKi 5.5; human; PMID 11677257)
2. [3H]D-aspartic acid (non-selective; human)
3. [3H]ETB-TBOA (binding, non-selective; pKd 7.6; rat; PMID 17047096)
4. [3H]L-aspartic acid (non-selective; human)

Target: Excitatory amino acid transporter 5
Family: Glutamate transporter subfamily
Genes: human SLC1A7; mouse Slc1a7; rat Slc1a7